Deaf1 (DEAF1, transcription factor)
Mus musculus, TRRUST v2

Content: regulatory links found by sentence-based text mining and checked by hand

Targets, direction not stated (1):
- Eif4g3 (eukaryotic translation initiation factor 4 gamma, 3): PMID 22923498
